Biosynthesis of unsaturated fatty acids in an organism that the file does not name
Subsystem of OptFlux repository model iCyj826, a genome-scale metabolic model of an organism that the file does not name. It holds 2 reactions and 1 gene.
The model file names no subsystems; reactions are grouped by the subsystem or pathway that their identifiers have in BiGG, VMH, KEGG or MetaCyc, so a group may be only a fragment of its pathway.

1. rxn07727, EC 2.3.1.16
   Acetyl-CoA + (4Z,7Z,10Z,13Z,16Z,19Z)-Docosahexaenoyl-CoA ⇌ CoA + (6Z,9Z,12Z,15Z,18Z,21Z)-3-Oxotetracosahexa-6,9,12,15,18,21-enoyl-CoA  (cytosol)
   Genes: Cyan7822_1326

2. rxn07743, EC 2.3.1.16
   Acetyl-CoA + (4Z,7Z,10Z,13Z,16Z)-Docosapentaenoyl-CoA ⇌ CoA + (6Z,9Z,12Z,15Z,18Z)-3-Oxotetracosapenta-6,9,12,15,18-enoyl-CoA  (cytosol)
   Genes: Cyan7822_1326